EC 2.4.1.38: beta-N-acetylglucosaminylglycopeptide beta-1,4-galactosyltransferase (BRENDA) (part 4 of 5)

Namdjou, D.J.; Chen, H.M.; Vinogradov, E.; Brochu, D.; Withers, S.G.; Wakarchuk, W.W. A beta-1,4-galactosyltransferase from Helicobacter pylori is an efficient and versatile biocatalyst displaying a novel activity for thioglycoside synthesis (2008), Chembiochem, 9, 1632-1640.
Organisms: Helicobacter pylori, Neisseria meningitidis
Natural substrates and products: HP0826 is the beta-1,4-galactosyltransferase involved in the biosynthesis of the lipopolysaccharide O-chain backbone of Helicobacter pylori [Helicobacter pylori]; LgtB is the beta-1,4-galactosyltransferase involved in the biosynthesis of the lipopolysaccharide O-chain backbone of Helicobacter pylori [Neisseria meningitidis]
Substrates and products: HP0826 exhibits a pronounced acceptor promiscuity with the most striking result being the successful transfer of Gal to the 4-SH of pNP-4-S-beta-GlcNAc [Helicobacter pylori]; UDP-Gal + 4-nitrophenyl 2-acetamido-2-deoxy-4-thio-beta-D-glucopyranoside -> UDP + Gal-beta-S-1,4-GlcNAcpNP (HP0826 catalyzes the synthesis of the thiodisaccharide Gal-beta-S-1,4-GlcNAcpNP as well as Gal-beta-1,4-Man-pNP with total regio- and stereoselectivity, overview) [Helicobacter pylori]; UDP-Gal + 4-nitrophenyl beta-D-mannopyranoside -> UDP + Gal-beta-1,4-Man-pNP (HP0826 catalyzes the synthesis of the thiodisaccharide Gal-beta-S-1,4-GlcNAcpNP as well as Gal-beta-1,4-Man-pNP with total regio- and stereoselectivity, overview) [Helicobacter pylori]; UDP-Gal + 4-nitrophenyl beta-D-mannopyranoside -> UDP + Gal-beta-1,4-Man-pNP (LgtB catalyzes the synthesis of Gal-beta-1,4-Man-pNP, overview) [Neisseria meningitidis]; UDP-Gal + 4-nitrophenyl-2-acetamido-2-deoxy-beta-D-glucopyranoside -> UDP + ? [Helicobacter pylori]; UDP-galactose + p-nitrophenyl-beta-D-N-acetylglucosaminide -> ? [Helicobacter pylori]
Metals and ions: Mn2+ (activates) [Helicobacter pylori]
KM: kinetics [Neisseria meningitidis, Helicobacter pylori]; 0.27 mM for UDP-Gal (pH 7.2) [Helicobacter pylori]; 0.79 mM for pNP-beta-GlcNAc (pH 7.2) [Helicobacter pylori]
Specific activity: 160 µmol/min/mg (purified recombinant enzyme) [Helicobacter pylori]
pH optimum: 7.2 [Helicobacter pylori]
Cloning: expression of full-length HP0826 in Escherichia coli [Helicobacter pylori]
Application: synthesis (the enzyme is useful as catalyst for quantitative synthesis of Gal-beta-1,4-Man-pNP, overview) [Neisseria meningitidis]; synthesis (the enzyme is useful as catalyst for quantitative synthesis of the thiodisaccharide Gal-betaS-1,4-GlcNAcpNP as well as Gal-beta-1,4-Man-pNP, overview) [Helicobacter pylori]
Names used: beta-1,4-galactosyltransferase [Neisseria meningitidis, Helicobacter pylori]; HP0826 [Helicobacter pylori]; LgtB [Neisseria meningitidis]; HP0826 belongs to the carbohydrate active enzyme family GT25 of inverting glycosyltransferases [Helicobacter pylori]; LgtB belongs to the carbohydrate active enzyme family GT25 of inverting glycosyltransferases [Neisseria meningitidis]

Qasba, P.K.; Ramakrishnan, B.; Boeggeman, E. Structure and function of beta-1,4-galactosyltransferase (2008), Curr. Drug Targets, 9, 292-309.
Organisms: Drosophila melanogaster, Homo sapiens
Reaction and mechanism: UDP-alpha-D-galactose + N-acetyl-beta-D-glucosaminylglycopeptide = UDP + beta-D-galactosyl-(1->4)-N-acetyl-beta-D-glucosaminylglycopeptide (reaction mechanism, structure-function relationship, upon binding of metal ion and sugar-nucleotide, the flexible loops undergo a marked conformational change, from an open to a closed conformation. Conformational change simultaneously creates at the C-terminal region of the flexible loop an oligosaccharide acceptor binding site that did not exist before. The loop acts as a lid covering the bound donor substrate. After completion of the transfer of the glycosyl unit to the acceptor, the saccharide product is ejected and the loop reverts to its native conformation to release the remaining nucleotide moiety) [Homo sapiens]
Natural substrates and products: beta-1,4-galactosylransferase participates in the synthesis of Galbeta1-4-GlcNac disaccharide unit of glycoconjugates, overview [Homo sapiens]; beta4Gal-T1 participates in the synthesis of Galbeta1-4-GlcNac disaccharide unit of glycoconjugates [Homo sapiens]
Substrates and products: an enzyme orthologue involved in the synthesis of glycoproteins and glycolipids, the sugar donor specificity of the enzyme toward galactose is determined by the Ile residue at position 289 in the binding pocket. The two proteins beta4Gal-T1 and alpha-lactalbukin crystallize together as a complex only in the presence of either donor substrate or acceptor Glc or GlcNAc to form lactose synthase. The specificity of the sugar donor is generally determined by a few residues in the sugar-nucleotide binding pocket. The conformational change in beta4Gal-T1 also creates the binding site for a mammary gland-specific protein, alpha-lactalbumin, which changes the acceptor specificity of the enzyme toward glucose to synthesize lactose during lactation [Drosophila melanogaster]; UDP-galactose + N-acetyl-beta-D-glucosaminylglycopeptide -> UDP + beta-D-galactosyl-(1-4)-N-acetyl-beta-D-glucosaminylglycopeptide (for the binding of GlcNAc in the monosaccharide binding site of beta4Gal-T1, there is a hydrophobic N-acetyl group-binding pocket formed by residues Arg359, Phe360, and Ile363 from the ?-helix region in the closed conformation of the long loop, the sugar donor specificity of beta4Gal-T1 toward galactose is determined by the Tyr residue at position 289 in the binding pocket. The two proteins beta4Gal-T1 and alpha-lactalbukin crystallize together as a complex only in the presence of either donor substrate or acceptor Glc or GlcNAc to form lactose synthase. The specificity of the sugar donor is generally determined by a few residues in the sugar-nucleotide binding pocket. The conformational change in beta4Gal-T1 also creates the binding site for a mammary gland-specific protein, alpha-lactalbumin, which changes the acceptor specificity of the enzyme toward glucose to synthesize lactose during lactation) [Homo sapiens]
Metals and ions: Mn2+ (required) [Homo sapiens]; Mn2+ (the catalytic domain has two flexible loops, a long and a small one, with the primary metal binding site being located at the N-terminal hinge region of the long flexible loop) [Homo sapiens]
Activators (+): alpha-lactalbumin (modulates the enzyme's acceptor specificity, but does not interact with the sugar donor-binding site of beta4Gal-T1. Instead, interacting with the extended sugar-binding site of the closed conformer of beta4Gal-T1 in the enzyme-sugar nucleotide complex, lactalbumin stabilizes the complex, thereby facilitating the transfer of the sugar moiety from the less preferred sugar nucleotides to a monosaccharide, it kinetically enhances the transfer of the sugar residue from the less preferred sugar nucleotides to a monosaccharide, GlcNAc, lactalbumin binding site structure of beta4Gal-T family members, overview, modulation mechanism, overview) [Homo sapiens]
Inhibitors (-): structural features for rational design of specific inhibitors, overview [Homo sapiens]
Function: physiological function (beta4Gal-T1 interacts with alpha-lactalbumin to form the lactose synthase complex that transfers galactose from UDP-alpha-D-Gal to glucose, producing the lactose secreted in milk) [Homo sapiens]
Localisation: Golgi membrane (beta4Gal-T1 is a trans-Golgi glycosyltransferase, Glyco-T, with a type II membrane protein topology, a short N-terminal cytoplasmic domain, a membrane-spanning region, as well as a stem and a C-terminal catalytic domain facing the trans-Golgi-lumen) [Homo sapiens]; membrane (trans-membrane protein) [Homo sapiens]
Source tissue: keratinocyte [Homo sapiens]; lung cancer cell [Homo sapiens]; RHEK-1 cell [Homo sapiens]
Variants: I289Y (mutation of the Drosophila beta4GalNAc-T1 converts the enzyme to a beta-1,4-galactosyltransferase-1, beta4Gal-T1, by reducing its beta4GalNAc-T1 activity by nearly 1000fold while enhancing its beta4Gal-T1 activity by 80fold) [Drosophila melanogaster]; M344H (in the presence of Mg2+ the mutant exhibits 25% of the catalytic activity compared to the wild type enzyme in the presence of Mn2+. Although the mutant has higher Km in the presence of Mg2+ for the substrates compared to the wild type enzyme in the presence of Mn2+, the catalytic efficiency with respect to donor and acceptor has decreased by an order of about 13 and 6, respectively. The turnover number of the mutant is only reduced to 60%) [Homo sapiens]; R228K (the mutation enhances the glucosyltransferase activity of beta4GalNAc-T1, which is low for the wild-type enzyme, by steric alterations, overview) [Homo sapiens]; R228LK (the mutation enhances glucosyltransferase activity) [Homo sapiens]; Y289I (the mutation makes the enzyme equally as efficient as Gal- or GalNAc-transferase) [Homo sapiens]; Y289L (mutation of the beta4GalNAc-T1 converts the enzyme to a beta-1,4-galactosyltransferase-1, beta4Gal-T1. Substituting Tyr289 for Leu removes this restriction and the Tyr289Leu mutant can now transfer GalNAc or other Gal C2-analogues from their respective UDPderivatives, not normally substrates of the enzyme, to the acceptor GlcNAc with the same efficiency with which the wild-type enzyme transfers Gal from UDP-Gal, phenotype, overview) [Homo sapiens]; Y289L (the mutation makes the enzyme equally as efficient as Gal- or GalNAc-transferase) [Homo sapiens]; Y289N (the mutation makes the enzyme equally as efficient as Gal- or GalNAc-transferase) [Homo sapiens]
Subunits: beta4Gal-T1 is a trans-Golgi glycosyltransferase, Glyco-T, with a type II membrane protein topology, a short N-terminal cytoplasmic domain, a membrane-spanning region, as well as a stem and a C-terminal catalytic domain facing the trans-Golgi-lumen. The two proteins beta4Gal-T1 and alpha-lactalbukin crystallize together as a complex only in the presence of either donor substrate or acceptor Glc or GlcNAc to form lactose synthase [Homo sapiens]
Cloning: expressed in NIH-3T3 cells [Homo sapiens]
Application: drug development (the enzyme is a target for rational design of specific inhibitors) [Homo sapiens]
Names used: beta-1,4-galactosyltransferase [Drosophila melanogaster, Homo sapiens]; beta4Gal-T1 [Drosophila melanogaster, Homo sapiens]

Dabros, W.; Kordowiak, A. Comparison of bipyridyl, maltol and kojic acid action as organic vanadium ligands on activity of galactosyltransferase (EC 2.4.1.38), some physiological parameters and ultrastructure of Golgi complexes in rat hepatocytes (2007), Folia Histochem. Cytobiol., 45, 239-244.
Organisms: Rattus norvegicus
Protein: female Wistar rats
Inhibitors (-): bis(oxalate)oxovanadium(IV), bis(maltolato)oxovanadium(IV), bis(kojato)oxovanadium(IV) and bis(2,2'-bipyridine)oxovanadium(IV) act as anti-diabetic drugs affecting the Golgi complex morphology and the enzyme activity, overview
Localisation: Golgi apparatus; Golgi membrane
Source tissue: hepatocyte; liver

Bhaumik, S.K.; Singh, M.; Basu, R.; Bhaumik, S.; Roychoudhury, K.; Naskar, K.; Roy, S.; De, T. Virulence attenuation of a UDP-galactose/N-acetylglucosamine beta1,4 galactosyltransferase expressing Leishmania donovani promastigote (2008), Glycoconj. J., 25, 459-472.
Organisms: Leishmania donovani, Leishmania donovani UR6
Protein: A9XBL4 (fragment) [Leishmania donovani, Leishmania donovani UR6]
Substrates and products: UDP-galactose + p-nitrophenyl-beta-D-N-acetylglucosaminide -> ? [Leishmania donovani, Leishmania donovani UR6]
Localisation: Golgi apparatus [Leishmania donovani]
Source tissue: promastigote [Leishmania donovani]
Molecular weight: 29000 Da (SDS-PAGE) [Leishmania donovani]
Purification: PNA-Sepharose column chromatography [Leishmania donovani]
Names used: GALT [Leishmania donovani]; N-acetylglucosamine beta1,4 galactosyltransferase [Leishmania donovani]

Qian, J.; Cheng, C.; Liu, H.; Chen, J.; Yan, M.; Niu, S.; Qin, J.; Sun, L.; Liu, L.; Gu, J.; Shen, A. Expression of beta-1,4-galactosyltransferase-I in rat during inflammation (2007), Inflammation, 30, 59-68.
Organisms: Rattus norvegicus
Protein: male sprague-dawley rats
Natural substrates and products: beta-1,4-GalT-I plays a key role in the synthesis of selectin ligands such as sialy Lewis, sLex, and sulfated sLex, overview. beta-1,4-GalT-I may play an important role in the inflammation reaction
Activators (+): intraperitoneal administration of lipopolysaccharide, a potent inducer of systemic inflammation, strongly induces beta-1,4-GalT-I mRNA expression in the lung, heart, liver, spleen, kidney, lymph node, hippocampus, and testis, as well as in the cerebral cortex. In the rat lung, liver and testis, LPS stimulation of beta-1,4-GalT-I mRNA expression is time-dependent and biphasic
Source tissue: cerebral cortex; endothelial cell (high expression level); heart; hippocampus; kidney; liver; lung; lymph node; macrophage (high expression level); neutrophil (high expression level); spleen; testis
Names used: beta-1,4-galactosyltransferase-I; beta-1,4-GalT-I

Zhou, J.; Wei, Y.; Liu, D.; Ge, X.; Zhou, F.; Yun, X.; Jiang, J.; Gu, J. Identification of beta 1,4GalT II as a target gene of p53-mediated HeLa cell apoptosis (2008), J. Biochem., 143, 547-554.
Organisms: Homo sapiens
Function: physiological function (beta1,4GalT II may serve as a target gene of p53 transcription factor during adriamycin-induced HeLa cell apoptosis)
Expression: up-regulated (the transcriptional activity and mRNA expression level of beta1,4GalT II are dramatically induced by p53 transcription factor in HeLa cell, in response to DNA damage agent adriamycin, the mRNA expression and promoter activity of beta1,4GalT II are significantly up-regulated)
Source tissue: HeLa cell; NCI-H1299 cell
Names used: beta1,4-galactosyltransferase II; beta1,4GalT II

Yan, M.; Xia, C.; Niu, S.; Shao, X.; Cheng, C.; Zhao, J.; Shen, A. The role of TNF-alpha and its receptors in the production of beta-1,4 galactosyltransferase I and V mRNAs by rat primary astrocytes (2007), J. Mol. Neurosci., 33, 155-162.
Organisms: Rattus norvegicus
Protein: B4galt1 (P80225) (B4galt1 (P80225): beta-1,4 galactosyltransferase I)
Natural substrates and products: beta-1,4-GalT I is a type II membrane-bound glycoprotein, which occurs the plasma membrane of different types of cells where it serves as a cell surface adhesion molecule mediating various cell-cell and cell-matrix interactions such as sperm-egg binding, cell spreading, migration, and neurite outgrowth
Activators (+): lipopolysaccharide stimulation of astrocytes induces the enzyme expression, overview
Inhibitors (-): TNF-alpha and its receptors affect the expression of beta-1,4 galactosyltransferase I mRNA by rat primary astrocytes, downregulation of beta-1,4-GalT I mRNA expression by TNF-alpha stimulation, overview; TNF-alpha and its receptors affect the expression of beta-1,4 galactosyltransferase V mRNA by rat primary astrocytes, overview
Localisation: plasma membrane (beta-1,4-GalT I is a type II membrane-bound glycoprotein which occurs on the plasma membrane of different types of cells where it serves as a cell surface adhesion molecule)
Source tissue: astrocyte (primary)
Post-translational modification: glycoprotein
Names used: beta-1,4 galactosyltransferase I; beta-1,4 galactosyltransferase V; beta-1,4-GalT I; beta-1,4-GalT V; GalTase; the enzyme belongs to the family of beta-1,4-galactosyltransferases, beta-1,4-GalTs

Shen, J.; Jiang, J.; Wei, Y.; Zhou, L.; Liu, D.; Zhou, J.; Gu, J. Two specific inhibitors of the phosphatidylinositol 3-kinase LY294002 and wortmannin up-regulate beta1,4-galactosyltransferase I and thus sensitize SMMC-7721 human hepatocarcinoma cells to cycloheximide-induced apoptosis (2007), Mol. Cell. Biochem., 304, 361-367.
Organisms: Homo sapiens
Natural substrates and products: the specific inhibitors of the phosphatidylinositol 3-kinase LY294002 and wortmannin up-regulate beta1,4-galactosyltransferase I and thus sensitize SMMC-7721 human hepatocarcinoma cells to cycloheximide-induced apoptosis, overview
Activators (+): the specific inhibitors of the phosphatidylinositol 3-kinase LY294002 and wortmannin up-regulate beta1,4-galactosyltransferase I through enhancing Sp1 protein expression, and thus sensitize SMMC-7721 human hepatocarcinoma cells to cycloheximide-induced apoptosis, overview
Inhibitors (-): the constitutively active Akt protein, myr-Akt, inhibits CHX-induced apoptosis in SMMC-7721 cells through downregulating beta1,4GT1
Source tissue: hepatoma cell; SMMC-7721 cell
Names used: beta1,4-galactosyltransferase I; beta1,4GT1

Daligault, F.; Rahuel-Clermont, S.; Gulberti, S.; Cung, M.T.; Branlant, G.; Netter, P.; Magdalou, J.; Lattard, V. Thermodynamic insights into the structural basis governing the donor substrate recognition by human beta1,4-galactosyltransferase 7 (2009), Biochem. J., 418, 605-614.
Organisms: Homo sapiens
Substrates and products: UDP-mannose and UDP-N-acetyl galactosamine are no substrates for soluble beta1,4-GalT7; UDP-galactose + 4-methylumbelliferyl beta-D-xylopyranoside -> UDP + ?; UDP-galactose + 4-nitrophenyl beta-D-xylopyranoside -> UDP + beta-D-galactopyranosyl-1,4-xylopyranosyl-1-O-4-nitrophenol; UDP-galactose + N-acetyl-beta-D-glucosaminylglycopeptide -> UDP + beta-D-galactosyl-1,4-N-acetyl-beta-D-glucosaminylglycopeptide (100% activity with UDP-galactose); UDP-glucose + 4-methylumbelliferyl beta-D-xylopyranoside -> UDP + 4-O-beta-D-galactosyl-beta-D-glucose (1.5% activity with UDO-glucose compared to UDP-galactose); UDP-glucuronic acid + 4-methylumbelliferyl beta-D-xylopyranoside -> UDP + ?; UDP-N-acetyl-alpha-D-glucosamine + 4-methylumbelliferyl beta-D-xylopyranoside -> UDP + ?; UDP-N-acetyl-alpha-D-glucosamine + 4-methylumbelliferyl beta-D-xylopyranoside -> ?; UDP-xylose + 4-methylumbelliferyl beta-D-xylopyranoside -> UDP + ?
Inhibitors (-): not inhibited by CDP, UDP-mannose, and UDP-N-acetyl-beta-D-glucosamine; TDP; UDP; UTP
Ki: 0.61 mM for UDP (purified maltose-binding protein-beta1,4-GalT7, in 100 mM cacodylate buffer (pH 7.0) containing 10 mM MnCl2, at 37°C); 1.65 mM for UTP (purified maltose-binding protein-beta1,4-GalT7, in 100 mM cacodylate buffer (pH 7.0) containing 10 mM MnCl2, at 37°C); 1.93 mM for TDP (purified maltose-binding protein-beta1,4-GalT7, in 100 mM cacodylate buffer (pH 7.0) containing 10 mM MnCl2, at 37°C)
KM: 0.16 mM for 4-methylumbelliferyl beta-D-xylopyranoside (purified beta1,4-GalT7, in 100 mM cacodylate buffer (pH 7.0) containing 10 mM MnCl2, at 37°C); 0.16 mM for UDP-xylose (purified maltose-binding protein-beta1,4-GalT7, in 100 mM cacodylate buffer (pH 7.0) containing 10 mM MnCl2, at 37°C); 0.23 mM for UDP-galactose (purified maltose-binding protein-beta1,4-GalT7, in 100 mM cacodylate buffer (pH 7.0) containing 10 mM MnCl2, at 37°C); 0.27 mM for 4-methylumbelliferyl beta-D-xylopyranoside (purified maltose-binding protein-beta1,4-GalT7, in 100 mM cacodylate buffer (pH 7.0) containing 10 mM MnCl2, at 37°C); 0.28 mM for UDP-glucose (purified maltose-binding protein-beta1,4-GalT7, in 100 mM cacodylate buffer (pH 7.0) containing 10 mM MnCl2, at 37°C); 0.31 mM for UDP-galactose (purified beta1,4-GalT7, in 100 mM cacodylate buffer (pH 7.0) containing 10 mM MnCl2, at 37°C); 0.85 mM for 4-nitrophenyl beta-D-xylopyranoside (purified beta1,4-GalT7, in 100 mM cacodylate buffer (pH 7.0) containing 10 mM MnCl2, at 37°C); 1.27 mM for 4-nitrophenyl beta-D-xylopyranoside (purified maltose-binding protein-beta1,4-GalT7, in 100 mM cacodylate buffer (pH 7.0) containing 10 mM MnCl2, at 37°C); 4 mM for UDP-glucuronic acid (Km above 4 mM, purified maltose-binding protein-beta1,4-GalT7, in 100 mM cacodylate buffer (pH 7.0) containing 10 mM MnCl2, at 37°C); 10 mM for UDP-N-acetyl-alpha-D-glucosamine (Km above 10 mM, purified maltose-binding protein-beta1,4-GalT7, in 100 mM cacodylate buffer (pH 7.0) containing 10 mM MnCl2, at 37°C)
kcat: 0.003 s-1 for UDP-glucuronic acid (Km above 0.003 mM, purified maltose-binding protein-beta1,4-GalT7, in 100 mM cacodylate buffer (pH 7.0) containing 10 mM MnCl2, at 37°C); 0.003 s-1 for UDP-N-acetyl-alpha-D-glucosamine (Km above 0.003 mM, purified maltose-binding protein-beta1,4-GalT7, in 100 mM cacodylate buffer (pH 7.0) containing 10 mM MnCl2, at 37°C); 0.01 s-1 for UDP-xylose (purified maltose-binding protein-beta1,4-GalT7, in 100 mM cacodylate buffer (pH 7.0) containing 10 mM MnCl2, at 37°C); 0.02 s-1 for UDP-glucose (purified maltose-binding protein-beta1,4-GalT7, in 100 mM cacodylate buffer (pH 7.0) containing 10 mM MnCl2, at 37°C); 1.13 s-1 for 4-methylumbelliferyl beta-D-xylopyranoside (purified maltose-binding protein-beta1,4-GalT7, in 100 mM cacodylate buffer (pH 7.0) containing 10 mM MnCl2, at 37°C); 1.14 s-1 for UDP-galactose (Km above 0.003 mM, purified maltose-binding protein-beta1,4-GalT7, in 100 mM cacodylate buffer (pH 7.0) containing 10 mM MnCl2, at 37°C); 1.52 s-1 for 4-nitrophenyl beta-D-xylopyranoside (purified maltose-binding protein-beta1,4-GalT7, in 100 mM cacodylate buffer (pH 7.0) containing 10 mM MnCl2, at 37°C)
kcat/KM: 0.065 mM-1 s-1 for UDP-xylose (purified maltose-binding protein-beta1,4-GalT7, in 100 mM cacodylate buffer (pH 7.0) containing 10 mM MnCl2, at 37°C); 0.07 mM-1 s-1 for UDP-glucose (purified maltose-binding protein-beta1,4-GalT7, in 100 mM cacodylate buffer (pH 7.0) containing 10 mM MnCl2, at 37°C); 4.93 mM-1 s-1 for UDP-galactose (Km above 0.003 mM, purified maltose-binding protein-beta1,4-GalT7, in 100 mM cacodylate buffer (pH 7.0) containing 10 mM MnCl2, at 37°C)
Localisation: soluble
Molecular weight: 70000 Da (purified maltose-binding protein-beta-1,4-GalT7 protein, SDS/PAGE)
Cloning: expressed in HeLa cells and as a fusion protein with maltose-binding protein in Escherichia coli BL21(DE3) cells
Purification: amylose column chromatography
Names used: beta1,4-galactosyltransferase 7; beta1,4-GalT7; galactosyltransferase 7

Brockhausen, I.; Dowler, T.; Paulsen, H. Site directed processing: role of amino acid sequences and glycosylation of acceptor glycopeptides in the assembly of extended mucin type O-glycan core 2 (2009), Biochim. Biophys. Acta, 1790, 1244-1257.
Organisms: Bos taurus, Homo sapiens
Protein: B4GALT2 (O60909) [Homo sapiens]
Substrates and products: UDP-galactose + benzyl 2-(acetylamino)-2-deoxy-beta-D-glucopyranoside -> UDP + benzyl 2-(acetylamino)-2-deoxy-4-O-beta-D-galactopyranosyl-beta-D-glucopyranoside (pH 7.0) [Homo sapiens]; UDP-galactose + benzyl 2-(acetylamino)-2-deoxy-beta-D-glucopyranoside -> UDP + benzyl 2-(acetylamino)-2-deoxy-4-O-beta-D-galactopyranosyl-beta-D-glucopyranoside (pH 7.0, 0.5 mM, 100% activity) [Bos taurus]; UDP-galactose + T-(GlcNAcbeta-1-6[Galbeta1-3]GalNAcalpha1-)TTVTPTPTG -> UDP + T-(Galbeta1-4GlcNAcbeta-1-6[Galbeta1-3]GalNAcalpha1-)TTVTPTPTG (pH 7.0, 0.5 mM, 40% activity) [Bos taurus]; UDP-galactose + TT-(GlcNAcbeta-1-6[Galbeta1-3]GalNAcalpha1-)TVTP(GGA)TPTG -> UDP + TT-(Galbeta1-4GlcNAcbeta-1-6[Galbeta1-3]GalNAcalpha1-)TVTP(GGA)TPTG (pH 7.0, 0.5 mM, 25% activity) [Bos taurus]; UDP-galactose + TT-(GlcNAcbeta-1-6[Galbeta1-3]GalNAcalpha1-)TVTPTPTG -> UDP + TT-(Galbeta1-4GlcNAcbeta-1-6[Galbeta1-3]GalNAcalpha1-)TVTPTPTG (pH 7.0, 0.5 mM, 30% activity) [Bos taurus]; UDP-galactose + TT-(GlcNAcbeta-1-6[Galbeta1-3]GalNAcalpha1-)TVTPTPTG -> UDP + TT-(Galbeta1-4GlcNAcbeta-1-6[Galbeta1-3]GalNAcalpha1-)TVTPTPTG (pH 7.0, 0.5 mM, 35% activity) [Bos taurus]; UDP-galactose + TTTVTP-(GlcNAcbeta-1-6[Galbeta1-3]GalNAcalpha1-)TPTG -> UDP + TTTVTP-(Galbeta1-4GlcNAcbeta-1-6[Galbeta1-3]GalNAcalpha1-)TPTG (pH 7.0, 0.5 mM, 20% activity) [Bos taurus]; UDP-galactose + TTTVTP-(GlcNAcbeta1-6[Galbeta1-3]GalNAcalpha1-)TG -> UDP + TTTVTP-(Galbeta-1-4GlcNAcbeta1-6[Galbeta1-3]GalNAcalpha1-)TG (pH 7.0, 0.2 mM, 2% activity in A549 cells, 14% activity in H292 cells relative to benzyl 2-(acetylamino)-2-deoxy-beta-D-glucopyranoside) [Homo sapiens]
Source tissue: A-549 cell [Homo sapiens]; lung epithelial cell [Homo sapiens]; milk [Bos taurus]; NCI-H292 cell [Homo sapiens]
pH optimum: 7 (assay at) [Bos taurus, Homo sapiens]
Names used: beta4 Gal-transferase [Bos taurus, Homo sapiens]; beta4GalT [Bos taurus, Homo sapiens]

Lee, P.L.; Kohler, J.J.; Pfeffer, S.R. Association of beta-1,3-N-acetylglucosaminyltransferase 1 and beta-1,4-galactosyltransferase 1, trans-Golgi enzymes involved in coupled poly-N-acetyllactosamine synthesis (2009), Glycobiology, 19, 655-664.
Organisms: Homo sapiens
Function: physiological function (UDP-GlcNAc:betaGal beta-1,3-N-acetylglucosaminyltransferase 1 and UDP-Gal:betaGlcNAc beta-1,4-galactosyltransferase polypeptide1 physically associate in vitro and in cultured cells recruiting one another to the endoplasmic reticulum)
Localisation: trans-Golgi network
Source tissue: HeLa cell
Names used: B4GALT1; beta-1,4-galactosyltransferase 1; UDP-Gal:betaGlcNAc beta-1,4-galactosyltransferase, polypeptide 1

Yang, H.; Hu, L.; Chen, J.; Zhu, J.; Tao, T.; Zhang, F.; Li, X.; He, X.; Shen, A.; Cheng, C. Lipopolysaccharide induced upregulation of beta-1,4-galactosyltransferase-I in Schwann cell (2009), Inflammation, 32, 279-286.
Organisms: Rattus norvegicus
Substrates and products: beta-1,4-GalT-I transfers galactose from UDP-galactose donors to terminal N-acetylglucosamine of carbohydrate chains in beta-1,4-linkage to form a Galbeta1->4GlcNAc structure
Function: physiological function (beta-1,4-GalT-I may play an important role in adhesion and migration of Schwann cells during inflammation)
Expression: up-regulated (beta-1,4-GalT-I mRNA is significant increased 2 h after lipopolysaccharide stimulation with 0.001 mg/ml)
Localisation: Golgi apparatus; membrane
Source tissue: RSC96 cell; Schwann cell
Names used: beta-1,4-galactosyltransferase-I; beta-1,4-GalT-I

Brown, J.R.; Yang, F.; Sinha, A.; Ramakrishnan, B.; Tor, Y.; Qasba, P.K.; Esko, J.D. Deoxygenated disaccharide analogs as specific inhibitors of beta1-4-galactosyltransferase 1 and selectin-mediated tumor metastasis (2009), J. Biol. Chem., 284, 4952-4959.
Organisms: Homo sapiens
Protein: B4GALT1 (P15291)
Substrates and products: UDP-galactose + Glc-NAcbeta1-3Galbeta-O-naphthalenemethanol -> ?
Inhibitors (-): 2-naphthylmethyl 2-acetamido-3,6-di-O-acetyl-2,4-dideoxy-4-fluoro-beta-D-glucopyranosyl-(1,3)-2,4,6-tri-O-acetyl-beta-D-galactopyranoside; 2-naphthylmethyl 2-acetamido-3,6-di-O-acetyl-2,4-dideoxy-4-methoxy-beta-D-glucopyranosyl-(1,3)-2,4,6-tri-O-acetyl-beta-D-galactopyranoside; 2-naphthylmethyl 2-acetamido-3,6-di-O-acetyl-2,4-dideoxy-beta-D-glucopyranosyl-(1,3)-2,4,6-tri-O-acetyl-beta-D-galactopyranoside; 2-naphthylmethyl 2-acetamido-3,6-di-O-acetyl-4-amino-2,4-dideoxy-beta-D-glucopyranosyl-(1,3)-2,4,6-tri-O-acetyl-beta-Dgalactopyranoside; 2-naphthylmethyl 2-acetamido-3,6-di-O-acetyl-4-azido-2,4-dideoxy-beta-D-glucopyranosyl-(1,3)-2,4,6-tri-O-acetyl-beta-Dgalactopyranoside; 2-naphthylmethyl 2-acetamido-4,6-di-O-acetyl-2,3-dideoxy-3-fluoro-beta-D-glucopyranosyl-(1,3)-2,4,6-tri-O-acetyl-beta-D-galactopyranoside; 2-naphthylmethyl 2-acetamido-4,6-di-O-acetyl-2,3-dideoxy-3-methoxy-beta-D-glucopyranosyl-(1,3)-2,4,6-tri-O-acetyl-beta-D-galactopyranoside; 2-naphthylmethyl 2-acetamido-4,6-di-O-acetyl-2,3-dideoxy-beta-D-glucopyranosyl-(1,3)-2,4,6-tri-O-acetyl-beta-Dgalactopyranoside; Glc-NAcbeta1-3Galbeta-O-naphthalenemethanol
KM: 0.01 mM for Glc-NAcbeta1-3Galbeta-O-naphthalenemethanol
Source tissue: U-937 cell
Crystal structure: mutant enzyme M340H/C338T in complex with Glc-NAcbeta1-3Galbeta-O-naphthalenemethanol, hanging drop vapor diffusion method, using MES-NaOH buffer (pH 6.0), 1.5 M ammonium sulfate, and 3% dioxane
Names used: beta1-4-galactosyltransferase; beta1-4GalT1

Krupicka, M.; Tvaroska, I. Hybrid quantum mechanical/molecular mechanical investigation of the beta-1,4-galactosyltransferase-I mechanism (2009), J. Phys. Chem. B, 113, 11314-11319.
Organisms: Bos taurus
Substrates and products: UDP-galactose + N-acetyl-beta-D-glucosaminylglycopeptide -> UDP + beta-D-galactosyl-1,4-N-acetyl-beta-D-glucosaminylglycopeptide
Metals and ions: Mn2+ (required for activity)
Names used: beta-1,4-galactosyltransferase-I; beta4Gal-T1

Mugnier, S.; Boittin, S.; Douet, C.; Monget, P.; Magistrini, M.; Goudet, G. The involvement of beta-1,4-galactosyltransferase and N-acetylglucosamine residues in fertilization has been lost in the horse (2008), Reprod. Biol. Endocrinol., 6, 51.
Organisms: Equus caballus
Substrates and products: UDP-galactose + N-acetyl-beta-D-glucosaminylglycopeptide -> UDP + beta-D-galactosyl-1,4-N-acetyl-beta-D-glucosaminylglycopeptide
Function: physiological function (the involvement of beta-1,4-galactosyltransferase and N-acetylglucosamine residues in fertilization has been lost in the horse)
Source tissue: oocyte; spermatozoon
Names used: beta-1,4-galactosyltransferase; GalTase

Wei, Y.; Zhou, F.; Ge, Y.; Chen, H.; Cui, C.; Li, Q.; Liu, D.; Yang, Z.; Wu, G.; Sun, S.; Gu, J.; Jiang, J. beta1,4-galactosyltransferase V regulates self-renewal of glioma-initiating cell (2010), Biochem. Biophys. Res. Commun., 396, 602-607.
Organisms: Homo sapiens
Function: malfunction (decreasing the expression of beta1,4GalT V by RNA interference in glioma cells attenuates the formation of polylactosamine and inhibits the ability of tumor formation in vivo. Down-regulation of beta1,4GalT V depletes CD133-positive cells in glioma xenograft, and inhibits the self-renewal capacity and the tumorigenic potential of glioma-initiating cells)
Source tissue: glioma cell
Names used: beta 1,4GalT V; beta1,4-galactosyltransferase V

Choi, H.J.; Chung, T.W.; Kim, C.H.; Jeong, H.S.; Joo, M.; Youn, B.; Ha, K.T. Estrogen induced beta-1,4-galactosyltransferase 1 expression regulates proliferation of human breast cancer MCF-7 cells (2012), Biochem. Biophys. Res. Commun., 426, 620-625.
Organisms: Homo sapiens
Function: malfunction (the knock-down of the B4GALT1 gene and the inhibition of membrane B4GALT1 function results in the significant inhibition of estrogen-induced proliferation of MCF-7 cells)
Expression: down-regulated (estrogen antagonists ICI 182,780 and ER-a-ERE binding blocker TPBM inhibit the expression of estrogen-induced B4GALT1); up-regulated (estrogen induces beta-1,4-galactosyltransferase 1 expression)
Localisation: Golgi complex; plasma membrane
Source tissue: MCF-7 cell
Names used: B4GALT1; beta 1,4-galactosyltransferase 1

Cheng, X.; Wang, X.; Han, Y.; Wu, Y. The expression and function of beta-1,4-galactosyltransferase-I in dendritic cells (2010), Cell. Immunol., 266, 32-39.
Organisms: Homo sapiens
Inhibitors (-): alpha-lactalbumin (cellular adhesion ability of dendritic cells is inhibited by alpha-lactalbumin via interference with cell surface GalTI)
Expression: up-regulated (the expression level of GalTI and cellular adhesion ability is increased when dendritic cells continue to mature)
Localisation: cytoplasm (localized in the cytoplasm near nucleus and cytomembrane)
Source tissue: monocyte-derived dendritic cell
Names used: beta-1,4-galactosyltransferase-I; GalTI

Wang, H.; Xu, D.; Tao, R.; Ni, X.; Shen, A.; Wang, Y. Beta-1,4-galactosyltransferase-I in synovial tissue of collagen-induced rat model of rheumatoid arthritis (2011), Clin. Exp. Med., 11, 147-154.
Organisms: Rattus norvegicus
Function: physiological function (beta1,4-GalT-I plays an important role in the inflammation process of rheumatoid arthritis synovial tissue)
Expression: up-regulated (mRNA and protein expression of beta1,4-GalT-I increases in synovial tissue of a collagen-induced rat model of rheumatoid arthritis compared with the normal group at 10d and 15d after collagen-induced)
Source tissue: synovial tissue
Names used: beta-1,4-galactosyltransferase I

Peanne, R.; Legrand, D.; Duvet, S.; Mir, A.M.; Matthijs, G.; Rohrer, J.; Foulquier, F. Differential effects of lobe A and lobe B of the Conserved Oligomeric Golgi complex on the stability of (beta)1,4-galactosyltransferase 1 and (alpha)2,6-sialyltransferase 1 (2011), Glycobiology, 21, 864-876.
Organisms: Homo sapiens
Function: malfunction (lobe B depletion of the conserved oligomeric Golgi complex severely alters the stability of beta1,4-galactosyltransferase1 (B4GALT1) and alpha2,6-sialyltransferase 1 (ST6GAL1))
Source tissue: HeLa cell
Names used: B4GALT1; beta1,4-galactosyltransferase1